ERKs are inactivated

Organism: Homo sapiens
Source: Reactome R-HSA-202670

MAP Kinases are inactivated by a family of protein named MAP Kinase Phosphatases (MKPs). They act through dephosphorylation of threonine and/or tyrosine residues within the signature sequence -pTXpY- located in the activation loop of MAP kinases (pT=phosphothreonine and pY=phosphotyrosine). MKPs are divided into three major categories depending on their preference for dephosphorylating; tyrosine, serine/threonine and both the tyrosine and threonine (dual specificity phoshatases or DUSPs). The tyrosine-specific MKPs include PTP-SL, STEP and HePTP, serine/threonine-specific MKPs are PP2A and PP2C, and many DUSPs acting on MAPKs are known. Activated MAP kinases trigger activation of transcription of MKP genes. Therefore, MKPs provide a negative feedback regulatory mechanism on MAPK signaling, by inactivating MAPKs via dephosphorylation, in the cytoplasm and the nucleus. Some MKPs are more specific for ERKs, others for JNK or p38MAPK.
PMID: 15115656, 17322878

Part of: ERK/MAPK targets

Steps (the source gives no order):

Reaction 1: ERKs are inactivated by protein phosphatase 2A
Equation: p-ERK1/2/5 dimers + H2O => ERK1/2/5 + Pi
Location: nucleoplasm
Catalysed by: PP2A-ABdeltaC complex, protein serine/threonine phosphatase activity (EC 3.1.3.16)
ERKs are inactivated by the protein phosphatase 2A (PP2A). The PP2A holoenzyme is a heterotrimer that consists of a core dimer, composed of a scaffold (A) and a catalytic (C) subunit that associates with a variety of regulatory (B) subunits. The B subunits have been divided into gene families named B (or PR55), B0 (or B56 or PR61) and B00 (or PR72). Each family comprises several members. B56 family members of PP2A in particular, increase ERK dephosphorylation, without affecting its activation by MEK.
Induction of PP2A is involved in the extracellular signal-regulated kinase (ERK) signalling pathway, in which it provides a feedback control, as well as in a broad range of other cellular processes, including transcriptional regulation and control of the cell cycle.This diversity of functions is conferred by a diversity of regulatory subunits, the combination of which can give rise to over 50 different forms of PP2A. For example, five distinct mammalian genes encode members of the B56 family, called B56a, b, g, d and e, generating at least eight isoforms. Whether a specific holoenzyme dephosphorylates ERK and whether this activity is controlled during mitogenic stimulation is unknown.
Where:
  p-ERK1/2/5 dimers = any of p-Y185,Y187 MAPK1 dimer, phospho-ERK-1 dimer, p-T1218, Y220 MAPK7 dimer
  p-Y185,Y187 MAPK1 dimer = complex of 2 p-T185,Y187-MAPK1
  p-T185,Y187-MAPK1: with O-phospho-L-threonine at 185, O4'-phospho-L-tyrosine at 187
  phospho-ERK-1 dimer = complex of 2 p-T202,Y204-MAPK3
  p-T202,Y204-MAPK3: with O-phospho-L-threonine at 202, O4'-phospho-L-tyrosine at 204
  p-T1218, Y220 MAPK7 dimer = complex of 2 p-T218,Y221-MAPK7
  p-T218,Y221-MAPK7: with O-phospho-L-threonine at 219, O4'-phospho-L-tyrosine at 221
  ERK1/2/5 = any of MAPK1 dimer, MAPK3 dimer, MAPK7 dimer
  MAPK1 dimer = complex of 2 MAPK1
  MAPK3 dimer = complex of 2 MAPK3
  MAPK7 dimer = complex of 2 MAPK7
  PP2A-ABdeltaC complex = complex of PP2A-subunit A, PP2A-catalytic subunit C, PPP2R5D
  PP2A-subunit A = any of PPP2R1A, PPP2R1B
  PP2A-catalytic subunit C = any of PPP2CA, PPP2CB
PMID: 16456541
Follows, from another pathway: p-T,Y MAPK dimers translocate to nucleus (in Frs2-mediated activation)

Reaction 2: ERKs are inactivated by dual-specific phosphatases (DUSPs)
Equation: p-ERK1/2/5 dimers + H2O => ERK1/2/5 + Pi
Location: nucleoplasm
Catalysed by: ERK-specific DUSP, protein tyrosine phosphatase activity (EC 3.1.3.48)
Inhibitors (-): VRK3:DUSP3
Over 10 dual specificity phosphatases (DUSPs) active on MAP kinases are known. Among them, some possess good ERK docking sites and so are more specific for the ERKS (DUSP 3, 4, 6, 7), others are more specific for p38MAPK (DUSP1 and 10), while others do not seem to discriminate. It is noteworthy that transcription of DUSP genes is induced by growth factor signaling itself, so that these phosphatases provide feedback attenuation of signaling. Moreover, differential activation of DUSPs by different stimuli is thought to contribute to pathway specificity.
Where:
  ERK-specific DUSP = any of DUSP3, DUSP4, DUSP7, DUSP6
  VRK3:DUSP3 = complex of VRK3, DUSP3
PMID: 17322878
Follows, from another pathway: p-T,Y MAPK dimers translocate to nucleus (in Frs2-mediated activation)

Participating genes (13): DUSP3, DUSP4, DUSP6, DUSP7, MAPK1, MAPK3, MAPK7, PPP2CA, PPP2CB, PPP2R1A, PPP2R1B, PPP2R5D, VRK3